Automatic matches of the figure's words to Homo sapiens gene names (unchecked): SMAD2, NMS, SSB, MICA, MICB, BCL2, ULBP2

Caption: Antitumor application of Se-AAs. A) SSB NMs effectively suppressed the TGF-β/TGF-β RI/Smad2/3/Smad 7 signaling pathway, thereby promoting the expression of NKG2D on NK cells and NKG2DL on tumor cells, ultimately enhancing the NK cell-mediated immune response. B) The SeCys2 released by SeC-CSNPs and SeC@MSNs-Tf/TAT synergized with chemotherapy and radiotherapy to promote the overproduction of intracellular ROS, thereby affecting apoptosis-related signaling pathways and ultimately inducing tumor cell apoptosis
Paper: Seleno-amino Acid Metabolism Reshapes the Tumor Microenvironment: from Cytotoxicity to Immunotherapy. Rui Liang, et al. Int J Biol Sci. 2024;20(7). PMC11077380, F3
Pathway figure: Antitumor application of Se-AAs
